MNXR175590: N-acylneuraminate-9-phosphatase

Reaction: CPD-1119 + phosphate = an N-acyl-neuraminate 9-phosphate + H2O
Not balanced or not checked.
EC numbers: 3.1.3.29 (N-acylneuraminate-9-phosphatase)

The same reaction in each source database:
- ModelSEED rxn20234 (N-acylneuraminate-9-phosphatase; N-ACYLNEURAMINATE-9-PHOSPHATASE-RXN.c; N-acylneuraminate-9-phosphate phosphohydrolase; N-acylneuraminic (sialic) acid 9-phosphatase; N-acylneuraminic acid 9-phosphate phosphatase; acylneuraminate 9-phosphatase): H2O + CPD-624 = Phosphate + CPD-1119
